Reaction catalysed:
- oxalate + acetyl-CoA = oxalyl-CoA + acetate
Rhea reactions: oxalate + acetyl-CoA = oxalyl-CoA + acetate (RHEA:37883)

Swiss-Prot proteins (2 in 2 organisms):
- Acetobacter aceti: uctC (A9X6P9)
- Escherichia coli (strain K12): yfdE (P76518)

This is EC 2.8.3.19, CoA:oxalate CoA-transferase.
Other names: acetyl-CoA oxalate CoA-transferase; acetyl-coenzyme A transferase
Class: Transferases (EC 2.-.-.-) > Transferring sulfur-containing groups (EC 2.8.-.-) > CoA-transferases (EC 2.8.3.-)
Comments:
- The enzymes characterized from the bacteria Escherichia coli and Acetobacter aceti can also use formyl-CoA and oxalate (EC 2.8.3.16) or formyl-CoA and acetate, with significantly reduced specific activities.
